Class: transporter

Members:
- Organic anion transporter 10: SLC22A13 (solute carrier family 22 member 13)
- Organic cation transporter-like 2: SLC22A14 (solute carrier family 22 member 14)
- Fly-like putative transporter 1: SLC22A15 (solute carrier family 22 member 15)
- Brain-type organic cation transporter: SLC22A17 (solute carrier family 22 member 17)
- Organic anion transporter 5: SLC22A10 (solute carrier family 22 member 10 (gene/pseudogene))
- Organic cation transporter-like 2: SLC67A1 (solute carrier family 67 member 1)
- OAT6: SLC22A20P (solute carrier family 22 member 20, pseudogene)
- SLC22A23: SLC22A23 (solute carrier family 22 member 23)
- SLC22A24: SLC22A24 (solute carrier family 22 member 24)
- UST6: SLC22A25 (solute carrier family 22 member 25)
- solute carrier family 22 member 31: SLC22A31 (solute carrier family 22 member 31)

Target family: Orphan or poorly characterized SLC22 family members